Pathway: menaquinone biosynthesis
Organism: Staphylococcus aureus (strain MRSA252)

Class: Quinol/quinone metabolism

Member: 1,4-dihydroxy-2-naphthoyl-CoA synthase, gene menB (SAR1019), UniProt Q6GI37, EC 4.1.3.36
  2-succinylbenzoyl-CoA + H(+) = 1,4-dihydroxy-2-naphthoyl-CoA + H2O [RHEA:26562]
  Cofactors: hydrogencarbonate
  Evidence for the pathway: by sequence model
Member: 2-succinyl-5-enolpyruvyl-6-hydroxy-3-cyclohexene-1-carboxylate synthase, gene menD (SAR1017), UniProt Q6GI39, EC 2.2.1.9
  isochorismate + 2-oxoglutarate + H(+) = 5-enolpyruvoyl-6-hydroxy-2-succinyl-cyclohex-3-ene-1-carboxylate + CO2 [RHEA:25593]
  Cofactors: Mg(2+), Mn(2+), thiamine diphosphate
  Evidence for the pathway: by sequence model
Member: 2-succinylbenzoate--CoA ligase, gene menE (SAR1877), UniProt Q6GFR0, EC 6.2.1.26
  2-succinylbenzoate + ATP + CoA = 2-succinylbenzoyl-CoA + AMP + diphosphate [RHEA:17009]
  Function: Converts 2-succinylbenzoate (OSB) to 2-succinylbenzoyl-CoA (OSB-CoA).
  Evidence for the pathway: by sequence model

Sub-pathway: menaquinol from 1,4-dihydroxy-2-naphthoate
Step 2 of 2: Demethylmenaquinone methyltransferase, gene menG (SAR1480), UniProt Q6GGU0, EC 2.1.1.163
  a 2-demethylmenaquinol + S-adenosyl-L-methionine = a menaquinol + S-adenosyl-L-homocysteine + H(+) [RHEA:42640]
  Evidence for the pathway: by sequence model
